Fenitrothion (part 2 of 3)
Rattus norvegicus, Comparative Toxicogenomics Database, MeSH D005278

- Plant Preparations inhibits the reaction [Fenitrothion results in increased cellular response to DNA damage stimulus], in Fetus, Kidney (PMID 33393722)
- Plant Preparations inhibits the reaction [Vehicle Emissions promotes the reaction [Fenitrothion results in increased cellular response to DNA damage stimulus]], in Fetus, Myocardium (PMID 32572764)
- Plant Preparations inhibits the reaction [[Vehicle Emissions results in increased abundance of Particulate Matter] promotes the reaction [Fenitrothion results in increased cellular response to DNA damage stimulus]], in Fetus, Kidney (PMID 33393722)
- Vehicle Emissions promotes the reaction [Fenitrothion results in increased cellular response to DNA damage stimulus], in Fetus, Myocardium (PMID 32572764)
- [Vehicle Emissions results in increased abundance of Particulate Matter] promotes the reaction [Fenitrothion results in increased cellular response to DNA damage stimulus], in Fetus, Kidney (PMID 33393722)
- Fenitrothion affects cholesterol metabolic process, in Serum (PMID 34968465)
- [Fenitrothion affects cholesterol metabolic process] which results in decreased abundance of Cholesterol, HDL, in Serum (PMID 34968465)
- [Fenitrothion affects cholesterol metabolic process] which results in increased abundance of Cholesterol, in Serum (PMID 34968465)
- [Fenitrothion affects cholesterol metabolic process] which results in increased abundance of Cholesterol, LDL, in Serum (PMID 34968465)
- Resveratrol inhibits the reaction [[Fenitrothion affects cholesterol metabolic process] which results in decreased abundance of Cholesterol, HDL], in Serum (PMID 34968465)
- Resveratrol inhibits the reaction [[Fenitrothion affects cholesterol metabolic process] which results in increased abundance of Cholesterol], in Serum (PMID 34968465)
- Resveratrol inhibits the reaction [[Fenitrothion affects cholesterol metabolic process] which results in increased abundance of Cholesterol, LDL], in Serum (PMID 34968465)
- Fenitrothion results in increased creatine kinase activity, in Serum (PMID 34968465)
- Resveratrol inhibits the reaction [Fenitrothion results in increased creatine kinase activity], in Serum (PMID 34968465)
- Acetylcysteine inhibits the reaction [Fenitrothion results in decreased creatinine metabolic process], in Serum (PMID 30639957)
- Acetylcysteine inhibits the reaction [[Fenitrothion results in decreased creatinine metabolic process] which results in increased abundance of Creatinine], in Serum (PMID 30639957)
- Curcumin inhibits the reaction [[Fenitrothion affects creatinine metabolic process] which results in increased abundance of Creatinine], in Serum (PMID 34802538)
- Fenitrothion affects creatinine metabolic process, in Serum (PMID 34802538)
- [Fenitrothion affects creatinine metabolic process] which results in increased abundance of Creatinine, in Serum (PMID 34802538)
- Fenitrothion results in decreased creatinine metabolic process, in Serum (PMID 30639957)
- [Fenitrothion results in decreased creatinine metabolic process] which results in increased abundance of Creatinine, in Serum (PMID 30639957)
- Fenitrothion results in increased detection of oxidative stress, in Fetus, Liver (PMID 33439051)
- [Fenitrothion results in increased detection of oxidative stress] which results in increased abundance of Nitric Oxide, in Fetus, Liver (PMID 33439051)
- [Fenitrothion results in increased detection of oxidative stress] which results in increased abundance of Thiobarbituric Acid Reactive Substances, in Fetus, Liver (PMID 33439051)
- Quercetin inhibits the reaction [[Fenitrothion results in increased detection of oxidative stress] which results in increased abundance of Nitric Oxide], in Fetus, Liver (PMID 33439051)
- Quercetin inhibits the reaction [[Fenitrothion results in increased detection of oxidative stress] which results in increased abundance of Thiobarbituric Acid Reactive Substances], in Fetus, Liver (PMID 33439051)
- Acetylcysteine inhibits the reaction [Fenitrothion results in increased DNA modification], in Brain (PMID 31173782)
- Acetylcysteine inhibits the reaction [[Fenitrothion results in increased DNA modification] which results in increased abundance of 8-Hydroxy-2'-Deoxyguanosine], in Brain (PMID 31173782)
- Fenitrothion results in increased DNA modification, in Brain (PMID 31173782)
- [Fenitrothion results in increased DNA modification] which results in increased abundance of 8-Hydroxy-2'-Deoxyguanosine, in Brain (PMID 31173782)
- Acetylcysteine inhibits the reaction [Fenitrothion results in increased dopamine metabolic process], in Brain (PMID 31173782)
- Acetylcysteine inhibits the reaction [[Fenitrothion results in increased dopamine metabolic process] which results in increased abundance of Dopamine], in Brain (PMID 31173782)
- Fenitrothion affects dopamine metabolic process, in Fetus, Brain (PMID 32034696)
- [Fenitrothion affects dopamine metabolic process] which results in increased abundance of Dopamine, in Fetus, Brain (PMID 32034696)
- Fenitrothion results in increased dopamine metabolic process, in Brain (PMID 31173782)
- [Fenitrothion results in increased dopamine metabolic process] which results in increased abundance of Dopamine, in Brain (PMID 31173782)
- Quercetin inhibits the reaction [[Fenitrothion affects dopamine metabolic process] which results in increased abundance of Dopamine], in Fetus, Brain (PMID 32034696)
- Acetylcysteine inhibits the reaction [Fenitrothion results in decreased drinking behavior] (PMID 30639957)
- Fenitrothion results in decreased drinking behavior (PMID 30639957)
- Fenitrothion results in decreased flagellated sperm motility, in Testis (PMID 26264430)
- Quercetin inhibits the reaction [Fenitrothion results in decreased flagellated sperm motility], in Testis (PMID 26264430)
- Acetylcysteine inhibits the reaction [Fenitrothion results in increased gamma-aminobutyric acid metabolic process], in Brain (PMID 31173782)
- Acetylcysteine inhibits the reaction [[Fenitrothion results in increased gamma-aminobutyric acid metabolic process] which results in increased abundance of gamma-Aminobutyric Acid], in Brain (PMID 31173782)
- Fenitrothion results in increased gamma-aminobutyric acid metabolic process, in Brain (PMID 31173782)
- [Fenitrothion results in increased gamma-aminobutyric acid metabolic process] which results in increased abundance of gamma-Aminobutyric Acid, in Brain (PMID 31173782)
- Acetylcysteine inhibits the reaction [Fenitrothion results in increased glutathione metabolic process], in Serum (PMID 31173782)
- Acetylcysteine inhibits the reaction [Fenitrothion results in increased glutathione metabolic process], in Brain (PMID 30639957)
- Acetylcysteine inhibits the reaction [[Fenitrothion results in increased glutathione metabolic process] which results in decreased abundance of Glutathione], in Serum (PMID 31173782)
- Acetylcysteine inhibits the reaction [[Fenitrothion results in increased glutathione metabolic process] which results in decreased abundance of Glutathione], in Brain (PMID 30639957)
- Fenitrothion affects glutathione metabolic process, in Fetus, Brain (PMID 32034696)
- Fenitrothion affects glutathione metabolic process, in Fetus, Kidney (PMID 33393722)
- Fenitrothion affects glutathione metabolic process, in Heart (PMID 34968465)
- [Fenitrothion affects glutathione metabolic process] which results in decreased abundance of Glutathione, in Fetus, Brain (PMID 32034696)
- [Fenitrothion affects glutathione metabolic process] which results in decreased abundance of Glutathione, in Fetus, Kidney (PMID 33393722)
- [Fenitrothion affects glutathione metabolic process] which results in decreased abundance of Glutathione, in Heart (PMID 34968465)
- [Fenitrothion co-treated with Potassium Dichromate] results in increased glutathione metabolic process, in Testis (PMID 30578656)
- [[Fenitrothion co-treated with Potassium Dichromate] results in increased glutathione metabolic process] which results in decreased abundance of Glutathione, in Testis (PMID 30578656)
- Fenitrothion promotes the reaction [[[Vehicle Emissions results in increased abundance of Particulate Matter] which affects glutathione metabolic process] which results in decreased abundance of Glutathione], in Fetus, Kidney (PMID 33393722)
- Fenitrothion results in increased glutathione metabolic process, in Testis (PMID 30578656)
- Fenitrothion results in increased glutathione metabolic process, in Serum (PMID 31173782)
- Fenitrothion results in increased glutathione metabolic process, in Brain (PMID 30639957)
- Fenitrothion results in increased glutathione metabolic process, in Liver (PMID 30639957)
- Fenitrothion results in increased glutathione metabolic process, in Kidney (PMID 30639957)
- [Fenitrothion results in increased glutathione metabolic process] which results in decreased abundance of Glutathione, in Testis (PMID 30578656)
- [Fenitrothion results in increased glutathione metabolic process] which results in decreased abundance of Glutathione, in Serum (PMID 31173782)
- [Fenitrothion results in increased glutathione metabolic process] which results in decreased abundance of Glutathione, in Brain (PMID 30639957)
- [Fenitrothion results in increased glutathione metabolic process] which results in decreased abundance of Glutathione, in Liver (PMID 30639957)
- [Fenitrothion results in increased glutathione metabolic process] which results in decreased abundance of Glutathione, in Kidney (PMID 30639957)
- Plant Extracts inhibits the reaction [[Fenitrothion co-treated with Potassium Dichromate] results in increased glutathione metabolic process], in Testis (PMID 30578656)
- Plant Extracts inhibits the reaction [[[Fenitrothion co-treated with Potassium Dichromate] results in increased glutathione metabolic process] which results in decreased abundance of Glutathione], in Testis (PMID 30578656)
- Plant Extracts inhibits the reaction [Fenitrothion results in increased glutathione metabolic process], in Testis (PMID 30578656)
- Plant Extracts inhibits the reaction [[Fenitrothion results in increased glutathione metabolic process] which results in decreased abundance of Glutathione], in Testis (PMID 30578656)
- Plant Preparations inhibits the reaction [[Fenitrothion affects glutathione metabolic process] which results in decreased abundance of Glutathione], in Fetus, Kidney (PMID 33393722)
- Plant Preparations inhibits the reaction [Fenitrothion promotes the reaction [[[Vehicle Emissions results in increased abundance of Particulate Matter] which affects glutathione metabolic process] which results in decreased abundance of Glutathione]], in Fetus, Kidney (PMID 33393722)
- Plant Preparations inhibits the reaction [[Vehicle Emissions results in increased abundance of Particulate Matter] promotes the reaction [[Fenitrothion affects glutathione metabolic process] which results in decreased abundance of Glutathione]], in Fetus, Kidney (PMID 33393722)
- Quercetin inhibits the reaction [[Fenitrothion affects glutathione metabolic process] which results in decreased abundance of Glutathione], in Fetus, Brain (PMID 32034696)
- [Vehicle Emissions results in increased abundance of Particulate Matter] promotes the reaction [[Fenitrothion affects glutathione metabolic process] which results in decreased abundance of Glutathione], in Fetus, Kidney (PMID 33393722)
- Fenitrothion promotes the reaction [[Vehicle Emissions results in increased abundance of Particulate Matter] which results in decreased glutathione peroxidase activity], in Fetus, Kidney (PMID 33393722)
- Fenitrothion results in decreased glutathione peroxidase activity, in Fetus, Kidney (PMID 33393722)
- Fenitrothion results in decreased glutathione peroxidase activity, in Liver (PMID 34802538)
- Fenitrothion results in decreased glutathione peroxidase activity, in Kidney (PMID 34802538)
- Plant Preparations inhibits the reaction [Fenitrothion promotes the reaction [[Vehicle Emissions results in increased abundance of Particulate Matter] which results in decreased glutathione peroxidase activity]], in Fetus, Kidney (PMID 33393722)
- Plant Preparations inhibits the reaction [Fenitrothion results in decreased glutathione peroxidase activity], in Fetus, Kidney (PMID 33393722)
- Curcumin inhibits the reaction [Fenitrothion results in decreased glutathione transferase activity], in Kidney (PMID 34802538)
- Fenitrothion promotes the reaction [[Potassium Dichromate results in increased negative regulation of transferase activity] which results in decreased glutathione transferase activity], in Testis (PMID 30578656)
- Fenitrothion promotes the reaction [[Vehicle Emissions results in increased abundance of Particulate Matter] which results in decreased glutathione transferase activity], in Fetus, Kidney (PMID 33393722)
- Fenitrothion results in decreased glutathione transferase activity, in Fetus, Brain (PMID 32034696)
- Fenitrothion results in decreased glutathione transferase activity, in Fetus, Kidney (PMID 33393722)
- Fenitrothion results in decreased glutathione transferase activity, in Fetus, Liver (PMID 33439051)
- Fenitrothion results in decreased glutathione transferase activity, in Liver (PMID 34802538)
- Fenitrothion results in decreased glutathione transferase activity, in Kidney (PMID 34802538)
- [Fenitrothion results in increased negative regulation of transferase activity] which results in decreased glutathione transferase activity, in Testis (PMID 30578656)
- Plant Extracts inhibits the reaction [Fenitrothion promotes the reaction [[Potassium Dichromate results in increased negative regulation of transferase activity] which results in decreased glutathione transferase activity]], in Testis (PMID 30578656)
- Plant Extracts inhibits the reaction [[Fenitrothion results in increased negative regulation of transferase activity] which results in decreased glutathione transferase activity], in Testis (PMID 30578656)
- Plant Preparations inhibits the reaction [Fenitrothion promotes the reaction [[Vehicle Emissions results in increased abundance of Particulate Matter] which results in decreased glutathione transferase activity]], in Fetus, Kidney (PMID 33393722)
- Plant Preparations inhibits the reaction [Fenitrothion results in decreased glutathione transferase activity], in Fetus, Kidney (PMID 33393722)
- Quercetin inhibits the reaction [Fenitrothion results in decreased glutathione transferase activity], in Fetus, Liver (PMID 33439051)
- Fenitrothion results in increased lactate dehydrogenase activity, in Serum (PMID 34968465)
- Resveratrol inhibits the reaction [Fenitrothion results in increased lactate dehydrogenase activity], in Serum (PMID 34968465)
- Fenitrothion results in increased leukocyte migration involved in inflammatory response, in Myocardium (PMID 34968465)
- Resveratrol inhibits the reaction [Fenitrothion results in increased leukocyte migration involved in inflammatory response], in Myocardium (PMID 34968465)
- Fenitrothion affects lipid catabolic process, in Fetus, Brain (PMID 32034696)
- Fenitrothion affects lipid catabolic process, in Fetus, Kidney (PMID 33393722)
- [Fenitrothion affects lipid catabolic process] which results in increased abundance of Malondialdehyde, in Fetus, Brain (PMID 32034696)
- [Fenitrothion affects lipid catabolic process] which results in increased abundance of Malondialdehyde, in Fetus, Kidney (PMID 33393722)
- Fenitrothion promotes the reaction [[[Vehicle Emissions results in increased abundance of Particulate Matter] which affects lipid catabolic process] which results in increased abundance of Malondialdehyde], in Fetus, Kidney (PMID 33393722)
- Plant Preparations inhibits the reaction [[Fenitrothion affects lipid catabolic process] which results in increased abundance of Malondialdehyde], in Fetus, Kidney (PMID 33393722)
- Plant Preparations inhibits the reaction [Fenitrothion promotes the reaction [[[Vehicle Emissions results in increased abundance of Particulate Matter] which affects lipid catabolic process] which results in increased abundance of Malondialdehyde]], in Fetus, Kidney (PMID 33393722)
- Plant Preparations inhibits the reaction [[Vehicle Emissions results in increased abundance of Particulate Matter] promotes the reaction [[Fenitrothion affects lipid catabolic process] which results in increased abundance of Malondialdehyde]], in Fetus, Kidney (PMID 33393722)
- Quercetin inhibits the reaction [[Fenitrothion affects lipid catabolic process] which results in increased abundance of Malondialdehyde], in Fetus, Brain (PMID 32034696)
- [Vehicle Emissions results in increased abundance of Particulate Matter] promotes the reaction [[Fenitrothion affects lipid catabolic process] which results in increased abundance of Malondialdehyde], in Fetus, Kidney (PMID 33393722)
- Acetylcysteine inhibits the reaction [Fenitrothion results in increased lipid oxidation], in Serum (PMID 31173782)
- Acetylcysteine inhibits the reaction [Fenitrothion results in increased lipid oxidation], in Brain (PMID 30639957)
- Acetylcysteine inhibits the reaction [Fenitrothion results in increased lipid oxidation], in Liver (PMID 30639957)
- Acetylcysteine inhibits the reaction [Fenitrothion results in increased lipid oxidation], in Kidney (PMID 30639957)
- Acetylcysteine inhibits the reaction [[Fenitrothion results in increased lipid oxidation] which results in increased abundance of Malondialdehyde], in Serum (PMID 31173782)
- Acetylcysteine inhibits the reaction [[Fenitrothion results in increased lipid oxidation] which results in increased abundance of Thiobarbituric Acid Reactive Substances], in Brain (PMID 30639957)
- Acetylcysteine inhibits the reaction [[Fenitrothion results in increased lipid oxidation] which results in increased abundance of Thiobarbituric Acid Reactive Substances], in Liver (PMID 30639957)
- Acetylcysteine inhibits the reaction [[Fenitrothion results in increased lipid oxidation] which results in increased abundance of Thiobarbituric Acid Reactive Substances], in Kidney (PMID 30639957)
- Curcumin inhibits the reaction [[Fenitrothion affects lipid oxidation] which results in increased abundance of Malondialdehyde], in Liver (PMID 34802538)
- Curcumin inhibits the reaction [[Fenitrothion affects lipid oxidation] which results in increased abundance of Malondialdehyde], in Kidney (PMID 34802538)
- Fenitrothion affects lipid oxidation, in Heart (PMID 34968465)
- [Fenitrothion affects lipid oxidation] which results in increased abundance of Malondialdehyde, in Heart (PMID 34968465)
- [Fenitrothion affects lipid oxidation] which results in increased abundance of Malondialdehyde, in Liver (PMID 34802538)
- [Fenitrothion affects lipid oxidation] which results in increased abundance of Malondialdehyde, in Kidney (PMID 34802538)
- [Fenitrothion co-treated with Potassium Dichromate] results in increased lipid oxidation, in Testis (PMID 30578656)
- [[Fenitrothion co-treated with Potassium Dichromate] results in increased lipid oxidation] which results in increased abundance of Thiobarbituric Acid Reactive Substances, in Testis (PMID 30578656)
- Fenitrothion results in increased lipid oxidation, in Testis (PMID 30578656)
- Fenitrothion results in increased lipid oxidation, in Serum (PMID 31173782)
- Fenitrothion results in increased lipid oxidation, in Brain (PMID 30639957)
- Fenitrothion results in increased lipid oxidation, in Liver (PMID 30639957, 34802538)
- Fenitrothion results in increased lipid oxidation, in Kidney (PMID 30639957)
- [Fenitrothion results in increased lipid oxidation] which results in increased abundance of Malondialdehyde, in Serum (PMID 31173782)
- [Fenitrothion results in increased lipid oxidation] which results in increased abundance of Thiobarbituric Acid Reactive Substances, in Testis (PMID 30578656)
- [Fenitrothion results in increased lipid oxidation] which results in increased abundance of Thiobarbituric Acid Reactive Substances, in Brain (PMID 30639957)
- [Fenitrothion results in increased lipid oxidation] which results in increased abundance of Thiobarbituric Acid Reactive Substances, in Liver (PMID 30639957)
- [Fenitrothion results in increased lipid oxidation] which results in increased abundance of Thiobarbituric Acid Reactive Substances, in Kidney (PMID 30639957)
